spinasterol
Rattus norvegicus, Comparative Toxicogenomics Database, MeSH C031312

Spinasterol results in increased expression of protein:
- Pdx1, Pparg (PMID 35270128)

Interactions in context:
- spinasterol results in increased expression of and results in increased phosphorylation of IRS2 protein (PMID 35270128)

Effects on cell and tissue processes:
- 3-Pyridinecarboxylic acid, 1,4-dihydro-2,6-dimethyl-5-nitro-4-(2-(trifluoromethyl)phenyl)-, Methyl ester inhibits the reaction [spinasterol promotes the reaction [Glucose results in increased positive regulation of insulin secretion involved in cellular response to glucose stimulus]], in Insulin-Secreting Cells, Cell Line, Tumor (PMID 35270128)
- Diazoxide inhibits the reaction [spinasterol promotes the reaction [Glucose results in increased positive regulation of insulin secretion involved in cellular response to glucose stimulus]], in Insulin-Secreting Cells, Cell Line, Tumor (PMID 35270128)
- Glyburide promotes the reaction [spinasterol promotes the reaction [Glucose results in increased positive regulation of insulin secretion involved in cellular response to glucose stimulus]], in Insulin-Secreting Cells, Cell Line, Tumor (PMID 35270128)
- Nifedipine promotes the reaction [spinasterol promotes the reaction [Glucose results in increased positive regulation of insulin secretion involved in cellular response to glucose stimulus]], in Insulin-Secreting Cells, Cell Line, Tumor (PMID 35270128)
- spinasterol promotes the reaction [Glucose results in increased positive regulation of insulin secretion involved in cellular response to glucose stimulus], in Insulin-Secreting Cells, Cell Line, Tumor (PMID 35270128)
